PARG (Homo sapiens): relations recorded in Comparative Toxicogenomics Database
Gene-to-gene relations here were derived automatically, often by joining two papers through a shared chemical. They need not mean that one gene acts on the other.

PARG controls expression of ALDH1A3 [PMID 25628927]; ATM [PMID 22266578]; BMP2 [PMID 22940495]; CACYBP [PMID 25628927]; CFL1 [PMID 25628927]; CYP1A1 [PMID 22266578]; EEF2 [PMID 25628927]; HNRNPA1 [PMID 25628927]; HSPA8 [PMID 25628927]; PARP1 [PMID 22940495]; PFN1 [PMID 25628927]; PLS3 [PMID 25628927]; RUNX2 [PMID 22940495]; SPP1 [PMID 22940495]; STOML2 [PMID 25628927]; TP53 [PMID 22266578]; TPT1 [PMID 25628927]; TRAP1 [PMID 25628927].
PARG has its state changed by OGA.
PARG is affected by (-)-epigallocatechin 3-gallate [PMID 22079256]; CGP 52608 [PMID 28238834]; FR900359 [PMID 37730182]; Lactic Acid [PMID 30851411]; Rosmarinic Acid [PMID 19840838]; aflatoxin B1 [PMID 27153756]; aristolochic acid A [PMID 33212167]; benzo[a]pyrene diol epoxide I [PMID 19150397]; bisphenol A [PMID 31601247]; caffeine [PMID 35688186]; copper(II) sulfate [PMID 19549813]; coumarin [PMID 35688186]; cyclosporin A [PMID 27989131]; disodium selenite [PMID 18175754]; doxorubicin [PMID 29803840]; ellagic acid [PMID 19840838]; endosulfan [PMID 30090376]; enzyme inhibitor [PMID 23301498]; fulvestrant [PMID 31601247]; glycidyl methacrylate [PMID 36641056]; hydrogen peroxide [PMID 18951874]; hydroquinone O-beta-D-glucopyranoside [PMID 17103032]; ivermectin [PMID 32959892]; ketoconazole [PMID 36621641]; kojic acid [PMID 16595896].
PARG is affected by mercury dichloride [PMID 24118919]; myricetin [PMID 19840838]; nickel atom [PMID 23195993]; potassium chromate [PMID 22079256]; quercetin [PMID 35688186]; tamoxifen [PMID 15590111]; triclosan [PMID 30510588].
PARG is in a complex with RORA.